heme degradation III (MetaCyc pathway)

2 reactions in ModelSEED biochemistry, ordered through shared intermediates.

1. 3 O2 + Heme + 2 H+ + 3 Donor-H2 <=> 3 H2O + CO + Fe+2 + 3 Acceptor + 3,7-bis(2-carboxyethyl)-2,8,12,17-tetramethyl-13,18-divinylbilin-1,19(21H,24H)-dione
  unnamed reaction, rxn43374; EC 1.14.99.58
2. 3 O2 + Heme + 2 H+ + 3 Donor-H2 <=> 3 H2O + CO + Fe+2 + 3 Acceptor + 3,7-bis(2-carboxyethyl)-2,8,13,18-tetramethyl-12,17-divinylbilin-1,19(21H,24H)-dione
  unnamed reaction, rxn45227

Classes: Heme Degradation; Tetrapyrrole Degradation; Cofactor, Prosthetic Group, Electron Carrier Degradation; Degradation/Utilization/Assimilation